CD69: innate immunity interactions
Curated in InnateDB. Organism: Homo sapiens.

CD69 interacts with RELA (physical association; CD69 dna). chromatin immunoprecipitation assays, T cell, T-cell lymphoma cell, PMID 18045535
EP300 interacts with CD69 (physical association; CD69 dna). chromatin immunoprecipitation assays, T cell, T-lymphocyte cell line, PMID 15286281
KCNH8 interacts with CD69 (physical association; CD69 dna). chromatin immunoprecipitation assay, T cell, T-lymphocyte cell line, PMID 25801305
RUNX1 interacts with CD69 (physical association; CD69 dna). chromatin immunoprecipitation assay, T cell, T-lymphocyte cell line, PMID 25801305